Equation: (R)-N-tert-butylpiperazine-2-carboxamide + H2O = (R)-piperazine-2-carboxylate + tert-butylamine
Left side:
- (R)-N-tert-butylpiperazine-2-carboxamide [(3R)-3-(tert-butylcarbamoyl)piperazin-1-ium]: CHEBI:60254; formula C9H20N3O, charge 1; SMILES CC(C)(C)NC(=O)[C@H]1C[NH2+]CCN1
- H2O [water]: CHEBI:15377; formula H2O, charge 0; SMILES O
Right side:
- (R)-piperazine-2-carboxylate [(R)-piperazine-2-carboxylic acid zwitterion]: CHEBI:58917; formula C5H10N2O2, charge 0; SMILES O=C([O-])[C@H]1CNCC[NH2+]1
- tert-butylamine [tert-butylammonium]: CHEBI:224366; formula C4H12N, charge 1; SMILES CC(C)(C)[NH3+]
Reaction SMILES (left to right): CC(C)(C)NC(=O)[C@H]1C[NH2+]CCN1.[H]O[H]>>O=C([O-])[C@H]1CNCC[NH2+]1.CC(C)(C)[NH3+]
Status: approved, chemically balanced.

Literature: PMID:15066183

Enzyme classification: EC 3.5.1.100, (R)-amidase
Cross-references: MetaCyc RXN-14174
Rhea entry RHEA:27578.
